Source: MiMeDB, the Microbial Metabolites Database

Reactions (main precursor => main product):
Glucose 6-phosphate => Glucose 1-phosphate; enzyme: Phosphoglucomutase-1; found in 1 microbe, among them Escherichia coli; source PathBank
beta-D-Glucose 6-phosphate => β-D-glucose 1-phosphate; enzyme: Beta-phosphoglucomutase; found in 1 microbe, among them Escherichia coli; source PathBank
Glucose 1-phosphate => Glucose 6-phosphate; enzyme: Phosphoglucomutase 1; found in 1 microbe; source PathBank
beta-D-Glucose 6-phosphate => Glucose 1-phosphate; enzyme: Phosphoglucomutase 1; found in 1 microbe; source PathBank

Reaction type: Intramolecular transfer of functional group